Pathway figure: Mechanotransduction pathways in alveolar bone remodeling in an orthodontic tooth movement (OTM) model
Paper: The Role of Wnt Signaling in Age‐Related Alveolar Bone Loss and Regeneration. Hsiao H. Sung, et al. J Periodontal Res. 2026 Feb 04;61(3). PMC13140785, F3

Caption: Mechanotransduction pathways in alveolar bone remodeling in an orthodontic tooth movement (OTM) model. Mechanical loading from occlusion or orthodontics creates strain and fluid shear stress that osteocytes detect through integrin signaling and primary cilia deflection, activating calcium and Wnt pathways. (A) In tension zones, PDL stretching triggers Piezo1/2 channel activation, improving blood flow and oxygen levels. This mechanical stimulation boosts Wnt/β‐catenin signaling through Wnt3a/10b, stimulating bone formation while inhibiting bone resorption through RANKL suppression. (B) In compression zones, blood vessel squeezing causes hypoxia that stabilizes HIF‐1α, increasing TNF‐α and IL‐6, RANKL, and decreasing OPG production. Osteocytes release Wnt blockers (DKK1, sclerostin), allowing osteoclast development. This spatial control of Wnt signaling—activated in tension areas and blocked in compression areas—coordinates tooth movement while protecting the surrounding bone structure
